mavs (ZFIN:ZDB-GENE-070112-1402)
Organism: Danio rerio
Type: Gene Ontology causal activity model

Annotated activities:
- mavs acts causally upstream of or within cytoplasmic pattern recognition receptor signaling pathway [direct assay: PMID 23091644]
- mavs acts causally upstream of or within response to virus [direct assay: PMID 27235368]
- mavs acts causally upstream of or within regulation of DNA-templated transcription [genetic interaction: PMID 24116956]
- mavs acts causally upstream of or within response to bacterium [direct assay: PMID 27235368]
- mavs acts causally upstream of or within defense response to virus [direct assay: PMID 19474100]
- mavs has protein heterodimerization activity; input ifih1 [physical interaction: PMID 24116956]
Other statements:
- mavs (located in mitochondrion) [direct assay: PMID 23091644]